SB 258585
Rattus norvegicus, Comparative Toxicogenomics Database, MeSH C418570

SB 258585 binds to protein:
- Htr6 (PMID 12112397)
